Pathway: pentose phosphate pathway
Organism: Schizosaccharomyces pombe (strain 972 / ATCC 24843) (Fission yeast)

Class: Carbohydrate degradation

Member: Probable transketolase, gene SPBC2G5.05, UniProt Q9URM2, EC 2.2.1.1
  D-sedoheptulose 7-phosphate + D-glyceraldehyde 3-phosphate = aldehydo-D-ribose 5-phosphate + D-xylulose 5-phosphate [RHEA:10508]
  Cofactors: Mg(2+), Ca(2+), Mn(2+), Co(2+), thiamine diphosphate
  Evidence for the pathway: curator inference

Sub-pathway: D-ribose 5-phosphate from D-ribulose 5-phosphate (non-oxidative stage)
Step 1 of 1: Ribose-5-phosphate isomerase, gene rki1, UniProt Q9UTL3, EC 5.3.1.6
  aldehydo-D-ribose 5-phosphate = D-ribulose 5-phosphate [RHEA:14657]
  Location: Cytoplasm

Sub-pathway: D-glyceraldehyde 3-phosphate and beta-D-fructose 6-phosphate from D-ribose 5-phosphate and D-xylulose 5-phosphate (non-oxidative stage)
Step 2 of 3: Transaldolase, gene tal1, UniProt O42700, EC 2.2.1.2
  D-sedoheptulose 7-phosphate + D-glyceraldehyde 3-phosphate = D-erythrose 4-phosphate + beta-D-fructose 6-phosphate [RHEA:17053]

Sub-pathway: D-ribulose 5-phosphate from D-glucose 6-phosphate (oxidative stage)
Step 1 of 3: Probable glucose-6-phosphate 1-dehydrogenase C7.13c, gene SPAC3C7.13c, UniProt O14137, EC 1.1.1.49
  D-glucose 6-phosphate + NADP(+) = 6-phospho-D-glucono-1,5-lactone + NADPH + H(+) [RHEA:15841]
  Location: Cytoplasm
  Function: Catalyzes the rate-limiting step of the oxidative pentose-phosphate pathway, which represents a route for the dissimilation of carbohydrates besides glycolysis. The main function of this enzyme is to provide reducing power (NADPH) and pentose phosphates for fatty acid and nucleic acid synthesis (By similarity).
  Evidence for the pathway: curator inference
Step 1 of 3: Glucose-6-phosphate 1-dehydrogenase gcd1, gene gcd1, UniProt O59812, EC 1.1.1.49
  D-glucose 6-phosphate + NADP(+) = 6-phospho-D-glucono-1,5-lactone + NADPH + H(+) [RHEA:15841]
  Location: Cytoplasm
  Function: Catalyzes the rate-limiting step of the oxidative pentose-phosphate pathway, which represents a route for the dissimilation of carbohydrates besides glycolysis. The main function of this enzyme is to provide reducing power (NADPH) and pentose phosphates for fatty acid and nucleic acid synthesis (By similarity).
  Evidence for the pathway: curator inference
Step 1 of 3: Glucose-6-phosphate 1-dehydrogenase, gene zwf1, UniProt O00091, EC 1.1.1.49
  D-glucose 6-phosphate + NADP(+) = 6-phospho-D-glucono-1,5-lactone + NADPH + H(+) [RHEA:15841]
  Location: Cytoplasm, cytosol
  Function: Catalyzes the rate-limiting step of the oxidative pentose-phosphate pathway, which represents a route for the dissimilation of carbohydrates besides glycolysis. The main function of this enzyme is to provide reducing power (NADPH) and pentose phosphates for fatty acid and nucleic acid synthesis (By similarity).
  Evidence for the pathway: by similarity
Step 2 of 3: Probable 6-phosphogluconolactonase, gene SPCC16C4.10, UniProt O74455, EC 3.1.1.31
  6-phospho-D-glucono-1,5-lactone + H2O = 6-phospho-D-gluconate + H(+) [RHEA:12556]
Step 3 of 3: 6-phosphogluconate dehydrogenase, decarboxylating, gene SPBC660.16, UniProt P78812, EC 1.1.1.44
  6-phospho-D-gluconate + NADP(+) = D-ribulose 5-phosphate + CO2 + NADPH [RHEA:10116]

Sub-pathway: D-xylulose 5-phosphate from D-ribulose 5-phosphate (non-oxidative stage)
Step 1 of 1: Ribulose-phosphate 3-epimerase, gene SPAC31G5.05c, UniProt O14105, EC 5.1.3.1
  D-ribulose 5-phosphate = D-xylulose 5-phosphate [RHEA:13677]
  Cofactors: Co(2+), Fe(2+), Mn(2+), Zn(2+)
